Text mining of the figure suggests these Homo sapiens genes: SCX, COL3A1, VIM, TNC, TNMD

Caption: Our data collectively suggest that CTGF-treated CD146+ TSCs undergo a robust proliferation phase in 2–7 days of CTGF-initiated healing via the FAK/ERK1/2 signaling pathway. Then, the CD146+ TSCs differentiated into tenocyte-like cells starting at 7 days, which presumably is stimulated by secreted CTGF from CD146– tendon cells. The CD146+ TSCs differentiated by CTGF consequently led to the tendon regeneration featured by reorganized collagen matrix, normal level of cellularity, and functional restoration.
Paper: Harnessing endogenous stem/progenitor cells for tendon regeneration. Chang H. Lee, et al. J Clin Invest. 2015 Jul 1;125(7):2690-2701. PMC4563693, Figure 7
Pathway figure: Harnessing endogenous stem/progenitor cells for tendon regeneration
